Relations of Homo sapiens ATRNL1 in Comparative Toxicogenomics Database, through Pathway Commons
Gene-to-gene relations here were derived automatically, often by joining two papers through a shared chemical. They need not mean that one gene acts on the other.

ATRNL1 has its expression controlled by NOG [PMID 27188386].
ATRNL1 is affected by 17beta-estradiol [PMID 19619570]; 2,3,7,8-tetrachlorodibenzodioxine [PMID 19619570, 33387578]; 4,4'-sulfonyldiphenol [PMID 31601247]; Aflatoxin B2 alpha [PMID 30157460]; Boron [PMID 21625915]; O-methyleugenol [PMID 32234424]; aflatoxin B1 [PMID 30157460]; all-trans-retinoic acid [PMID 21934132]; aristolochic acid A [PMID 33212167]; atrazine [PMID 22378314, 25929836]; bazedoxifene [PMID 19914376]; benzo[a]pyrene [PMID 27901495]; benzo[e]pyrene [PMID 30157460]; dorsomorphin [PMID 27188386]; doxorubicin [PMID 29803840, 30031762]; fonofos [PMID 22847954]; methapyrilene [PMID 30157460]; parathion [PMID 22847954]; terbufos [PMID 22847954]; trichostatin A [PMID 24935251, 28542535]; valproic acid [PMID 23179753, 24383497, 24935251, 25979313, 26272509, 27188386 and 2 more].